regulation of p27 phosphorylation during cell cycle progression
Signed pathway graph from BioCarta. Organism: Homo sapiens.

- E2F1 is released or formed from RB/E2F-1
- SKP2/SKP1/CKS-1/CUL1/Roc1/NEDD8/UBE2M promotes (+) protein ubiquitination (process)
- E2F-1/DP-1 is a complex of TFDP1, E2F1
- E2F-1/DP-1 activates transcription of (+) CCNE1
- ubiquitin/p27 promotes (+) protein ubiquitination (process)
- CDKN1B activates or gives rise to (+) Cyclin E/CDK2
- CDKN1B promotes (+) protein ubiquitination (process)
- Cyclin E/CDK2 is a complex of CDK2, CCNE1
- Cyclin E/CDK2 activates or gives rise to (+) CDKN1B
- RB1 is released or formed from Cyclin E/CDK2, RB/E2F-1

Genes (11): CCNE1, CDK2, CDKN1B, CUL1, E2F1, NEDD8, RB1, SKP1, SKP2, TFDP1, UBE2M